Automatic matches of the figure's words to Homo sapiens gene names (unchecked): STAT1, STAT3, ICAM1

Caption: (a) Heat-dependent interelukin-6 (IL-6) trans-signalling is initiated by binding of the soluble form of the IL-6 receptor α subunit (sIL-6Rα) to both IL-6 and membrane-anchored gp130., Soluble gp130 functions as a selective antagonist of IL-6 trans-signalling and downstream activation of canonical JAK–STAT and MEK1–ERK1/ERK2 signalling pathways but does not interfere with classical signalling by membrane-anchored IL-6Rα and transmembrane gp130. (b) Febrile temperatures act on lymphocytes and high endothelial cells (HECs) to improve lymphocyte trafficking exclusively across high endothelial venules (HEVs) in lymph nodes. Vessel segments immediately proximal to HEVs are refractory to thermal treatment, which may reflect the lower expression of gp130 by non-specialized squamous endothelial cells that line non-HEVs.Left inset, fever-range temperatures act directly on lymphocytes through IL-6 trans-signalling to stimulate the MEK1–ERK1/ERK2 signalling pathway, promoting L-selectin adhesion as well as intermolecular interactions between the actin-based cytoskeleton, α-actinin, and the cytoplasmic tail of L-selectin.Right inset, IL-6 trans-signalling upregulates the intravascular density of ICAM1 in HEVs during heat treatment of mice, although the downstream signalling mediators remain unknown. Fibroblastic reticular cells that are in direct contact with HECs are a possible source of the IL-6 while proximal dendritic cells (DCs) and T cells could provide the sIL-6R, required to enhance the adhesive properties of HEVs during thermal stress.
Paper: Fever and the thermal regulation of immunity: the immune system feels the heat. Sharon S. Evans, et al. Nat Rev Immunol. ;15(6):335-349. PMC4786079, F4
Pathway figure: Fever and the thermal regulation of immunity: the immune system feels the heat
